ROCK2
Organism: Homo sapiens
Identifier: O75116
Protein name: Rho-associated protein kinase 2

Regulation collected from pathway and interaction resources:
1. ROCK2 (Rho-associated protein kinase 2) acts on ROCK2 [HINT, PhosphoSite, iPTMnet; PMID 24049062, 25898023, 28284870, 30384606, 31895562, 32798651, 32805407, 35816678, 37119973, 22273145, 24168723]
2. RHOA (Transforming protein RhoA) activates ROCK2 [BioGRID, Cui2007, KEGG, KEGG-MEDICUS, NCI-PID, SPIKE, TCRcuration, Wang; PMID 11350930, 17446864, 12727213, 17673200, 23109003]
3. SRC (Proto-oncogene tyrosine-protein kinase Src) acts on ROCK2 [REACH, dbPTM, iPTMnet; PMID 23991123, 18559669, 20826462]
4. GEM (GTP-binding protein GEM) inhibits ROCK2 [SIGNOR; PMID 14701738, 16757346]
5. ARHGAP1 (Rho GTPase-activating protein 1) activates ROCK2 [CA1, Cui2007, Wang; PMID 8772201]
6. ATM (Serine-protein kinase ATM) acts on ROCK2 [SPIKE; PMID 17525332]
7. PLK1 (Serine/threonine-protein kinase PLK1) activates ROCK2 [NCI-PID, Wang, iPTMnet; PMID 17446864]
8. Signalling regulators without a cited paper, each inhibits ROCK2: MAPK1, MAPK3 [Wang]
9. Signalling regulators without a cited paper, each activates ROCK2: OLR1 [KEGG]
10. AR (Androgen receptor) regulates transcription of ROCK2 [HTRIdb; PMID 20610535]
11. hsa-miR-200b-3p targets the mRNA of ROCK2 [miRTarBase; PMID 24169343, 26903801]
12. hsa-miR-124-3p targets the mRNA of ROCK2 [miRTarBase; PMID 21672940]
13. hsa-miR-138-5p targets the mRNA of ROCK2 [miRTarBase, miRecords; PMID 20232393]
14. hsa-miR-139 targets the mRNA of ROCK2 [miRTarBase; PMID 24942287]
15. hsa-miR-142-3p targets the mRNA of ROCK2 [miRTarBase; PMID 24743945]
16. hsa-miR-200c targets the mRNA of ROCK2 [miRTarBase; PMID 24169343]
17. hsa-miR-30a-3p targets the mRNA of ROCK2 [miRTarBase; PMID 37899171]
18. Small molecules without a cited paper, each acts on ROCK2: 3081361, 5330286 [CancerDrugsDB]
19. Phosphorylation at Tyr722 by SRC [REACH, dbPTM; PMID 23991123, 18559669, 20826462]
20. Phosphorylation at Ser1366 by ROCK2 [PhosphoSite, REACH, RLIMS-P; PMID 25288205, 26626121]
21. Phosphorylation at Ser1374 by ROCK2 [PhosphoSite]
22. Phosphorylation at Ser1379 by ROCK2 [PhosphoSite]

Intercellular roles and location: intracellular, plasma membrane, receptor
NetPath pathways: Leptin; Tumor necrosis factor (TNF) alpha
SignaLink pathways: T-cell receptor